SynGO synapse annotation of Nlgn2
GO-CAM causal activity model. Organism: Mus musculus.
Rationale: Fig.2: "Neurexin Clusters GABA and NMDA Glutamate Receptors" Fig.3: "Neurexin Clusters Neuroligins but Not Dystroglycan" Fig.4: "Purified Neurexin Coclusters Neuroligins with Postsynaptic Proteins" Fig.5: "Neuroligin Aggregation Alone Is Synaptogenic" - "Transfection of neurons with low levels of YFP-neuroligin followed by application of beads bearing anti-YFP antibodies resulted in local clustering of the YFP-neuroligin on the surface of transfected dendrites. Such direct aggregation of YFP-neuroligin-1 resulted in coaggregation of PSD-95 but not gephyrin (Figure 5A).". Experimental description: - "Hippocampal neuron cultures were prepared from E18 rat embryos..." - Species of overexpressed NLGN2; neuroligin 2 is not stated in the paper. Authors were contacted for information (2/3/2018, [e-mail address]). Answer was: "Hi Pim, All cDNAs were originally cloned from mouse (Scheiffele et al., Cell, 2000) Best, Peter"

Annotated activities:
1. activity of Nlgn2 [cell-based assay, confocal microscopy, over expression analysis, patch-clamp recording: PMID 15620359]
   part of: postsynaptic specialization assembly (occurs in GABA-ergic synapse (part of hippocampal formation)) [PMID 15620359]

Gene products: Nlgn2